Reaction: H(+) (MNXM1) [side 1] + ADP (MNXM40333) [side 1] + 5alpha-androstan-3,17-dione (MNXM730559) [side 1] + phosphate (MNXM9) [side 1] = ATP (MNXM3) [side 1] + 5alpha-androstan-3,17-dione (MNXM730559) [side 2] + H2O (WATER) [side 1]
Mass and charge balanced. Transport between compartments.

The same reaction in each source database:
- BiGG: ADP C10H12N5O10P2 [cytosol] + H+ [cytosol] + Phosphate [cytosol] + 5alpha-androstane-3,17-dione [cytosol] = ATP C10H12N5O13P3 [cytosol] + H2O H2O [cytosol] + 5alpha-androstane-3,17-dione [endoplasmic reticulum]
- VMH: Water [cytosol] + ATP [cytosol] + 5alpha-androstane-3,17-dione [endoplasmic reticulum] => h [cytosol] + ADP [cytosol] + hydrogenphosphate [cytosol] + 5alpha-androstane-3,17-dione [cytosol]

Names: Transport of 5Alpha-Androstane-3, 17-Dione, Endoplasmatic Reticulum

Source identifiers: BiGG ANDRSTANDRtr, VMH ANDRSTANDRtr
MetaNetX MNXR154676
